Organism: Mus musculus
Source: miRTarBase
Content: experimentally tested microRNA to target interactions; genes are those of the organism named

Weak evidence from HITS-CLIP聽, PMID 24038734 (1):
- Tgfbr3 (transforming growth factor, beta receptor III)

microRNA: hsa-miR-4477b
